Organism: Homo sapiens
Source: UniProt tissue, tissue

Members (4):
- EPN3, NDUFA13, RHOH, S100A12

Category: Ulcerative colitis